Organism: Homo sapiens

Regulation collected from pathway and interaction resources:
MYC (Myc proto-oncogene protein) induces transcription of [this gene product] [TransmiR; PMID 21059911]
TWIST1 (Twist-related protein 1) induces transcription of [this gene product] [TransmiR; PMID 26196741]

Target: hsa-miR-371b-5p
Identifier: MIMAT0019892